ModelSEED biochemistry: EC 3.1.3 (part 2 of 5)

490 reactions.

H2O + 1,2-dioctadec-11-enoyl-sn-glycerol 3-phosphate <=> Phosphate + H+ + 1,2-Diacyl-sn-glycerol dioctadec-11-enoyl
  Phosphatidate phosphatase (n-C18:1), rxn30049; EC 3.1.3.4; BiGG PAPA181, PAPA181pp; obsolete duplicate of rxn09068
H2O + L-PHOSPHATIDATE <=> Phosphate + 1,2-Diacyl-sn-glycerol
  Phosphatidate phosphatase, rxn32013; EC 3.1.3.4
H2O + 1,2-dihexadecanoyl-sn-glycerol 3-phosphate <=> Phosphate + H+ + 1,2-Diacyl-sn-glycerol dihexadecanoyl
  Phosphatidate phosphatase (n-C16:0), rxn34998; EC 3.1.3.4; BiGG PAPA160, PAPA160pp; obsolete duplicate of rxn09065, rxn30047
H2O + dipalmitoyl phosphatidate => Phosphate + 1,2-dipalmitoylglycerol
  phosphatidate phosphatase, rxn37008; EC 3.1.3.4; dG'0 -3.7 +/- 0.3 kcal/mol (eQuilibrator); MetaCyc PHOSPHATIDATE-PHOSPHATASE-RXN; Rhea 43236, 43237, 43238, 43239; also called PAP, Lipin; acid phosphatidyl phosphatase; diacylglycerol-3-phosphate phosphohydrolase; phosphatic acid phosphatase; obsolete duplicate of rxn20572, rxn28076, rxn37009
H2O + dipalmitoyl phosphatidate => Phosphate + 1,2-dipalmitoylglycerol
  phosphatidate phosphatase, rxn37009; EC 3.1.3.4; dG'0 -3.7 +/- 0.3 kcal/mol (eQuilibrator); MetaCyc PHOSPHATIDATE-PHOSPHATASE-RXN; Rhea 43236, 43237, 43238, 43239; also called PAP, Lipin; acid phosphatidyl phosphatase; diacylglycerol-3-phosphate phosphohydrolase; phosphatic acid phosphatase; obsolete duplicate of rxn20572, rxn28076, rxn37008
H2O + L-PHOSPHATIDATE <=> Phosphate + 1,2-Diacyl-sn-glycerol
  3-sn-phosphatidate phosphohydrolase, rxn38260; EC 3.1.3.4; MetaCyc PHOSPHATIDATE-PHOSPHATASE-RXN; also called PAP, Lipin; acid phosphatidyl phosphatase; diacylglycerol-3-phosphate phosphohydrolase; phosphatic acid phosphatase; obsolete duplicate of rxn20571, rxn20573, rxn20574, rxn28075
H2O + 1,2-didodecanoyl-sn-glycerol 3-phosphate <=> Phosphate + H+ + 1,2-Diacyl-sn-glycerol didodecanoyl
  Phosphatidate phosphatase (n-C12:0), rxn39051; EC 3.1.3.4; BiGG PAPA120, PAPA120pp; obsolete duplicate of rxn09062
H2O + 1,2-ditetradec-7-enoyl-sn-glycerol 3-phosphate <=> Phosphate + H+ + 1,2-Diacyl-sn-glycerol ditetradec-7-enoyl
  Phosphatidate phosphatase (n-C14:1), rxn39052; EC 3.1.3.4; BiGG PAPA141, PAPA141pp; obsolete duplicate of rxn09064
H2O + 1,2-dioctadecanoyl-sn-glycerol 3-phosphate <=> Phosphate + H+ + 1,2-Diacyl-sn-glycerol dioctadecanoyl
  Phosphatidate phosphatase (n-C18:0), rxn39053; EC 3.1.3.4; BiGG PAPA180, PAPA180pp; obsolete duplicate of rxn09067
H2O + 1-stearoyl-2-palmitoyl-sn-glycerol 3-phosphate => Phosphate + 1-stearoyl-2-palmitoyl-glycerol
  unnamed reaction, rxn40711; EC 3.1.3.4; dG'0 -3.7 +/- 0.3 kcal/mol (eQuilibrator); MetaCyc RXN-16030
H2O + AMP => Phosphate + Adenosine
  Adenosine 5'-monophosphate phosphohydrolase, rxn00132; EC 3.1.3.5; dG'0 -3.2 +/- 0.1 kcal/mol (openTECR); KEGG R00183; MetaCyc 5-NUCLEOTID-RXN, AMP-DEPHOSPHORYLATION-RXN; BiGG NTD7, NTD7pp, U30; Rhea 29375, 29376, 29377, 29378; also called 5'-AMP nucleotidase; 5'-AMPase; 5'-adenylic phosphatase; 5'-mononucleotidase
H2O + CMP => Phosphate + Cytidine
  Cytidine-5'-monophosphate phosphohydrolase, rxn00363; EC 3.1.3.5, 3.1.3.91; dG'0 -4.2 +/- 0.7 kcal/mol (eQuilibrator); KEGG R00511; MetaCyc 5-NUCLEOTID-RXN, RXN-14026; BiGG NTD4, NTD4pp, U29; Rhea 29367, 29368, 29369, 29370; also called 5'-AMP nucleotidase; 5'-AMPase; 5'-adenylic phosphatase; 5'-mononucleotidase
H2O + UMP => Phosphate + Uridine
  Uridine 5'-monophosphate phosphohydrolase, rxn00708; EC 3.1.3.5; KEGG R00963; MetaCyc 5-NUCLEOTID-RXN, RXN-14025; BiGG NTD2, NTD2pp, U34; Rhea 29359, 29360, 29361, 29362; also called 5'-AMP nucleotidase; 5'-AMPase; 5'-adenylic phosphatase; 5'-mononucleotidase
H2O + IMP <=> Phosphate + Inosine
  Inosine 5'-monophosphate phosphohydrolase, rxn00831; EC 3.1.3.5, 3.1.3.99; dG'0 -3.0 +/- 0.0 kcal/mol (openTECR); KEGG R01126; MetaCyc 5-NUCLEOTID-RXN, RXN-7607; BiGG NTD11, NTD11pp, U32; Rhea 27718, 27719, 27720, 27721; also called 5'-AMP nucleotidase; 5'-AMPase; 5'-adenylic phosphatase; 5'-mononucleotidase
H2O + GMP <=> Phosphate + Guanosine
  Guanosine 5'-monophosphate phosphohydrolase, rxn00913; EC 3.1.3.5; KEGG R01227; MetaCyc 5-NUCLEOTID-RXN, RXN-7609; BiGG NTD9, NTD9pp, U31; Rhea 27714, 27715, 27716, 27717; also called 5'-AMP nucleotidase; 5'-AMPase; 5'-adenylic phosphatase; 5'-mononucleotidase
H2O + dGMP => Phosphate + Deoxyguanosine
  2'-Deoxyguanosine 5'-monophosphate phosphohydrolase, rxn01445; EC 3.1.3.5; dG'0 -5.4 +/- 0.6 kcal/mol (eQuilibrator); KEGG R01968; MetaCyc RXN-14142; BiGG NTD8, NTD8pp, U27; Rhea 29379, 29380, 29381, 29382; also called 5'-nucleotidase (dGMP); dgmp nucleotidase
H2O + dAMP => Phosphate + Deoxyadenosine
  2'-Deoxyadenosine 5'-monophosphate phosphohydrolase, rxn01507; EC 3.1.3.5; dG'0 -3.3 +/- 1.5 kcal/mol (dGPredictor); KEGG R02088; MetaCyc RXN-14161; BiGG NTD6, NTD6pp, U26; Rhea 29371, 29372, 29373, 29374; also called 5'-nucleotidase; 5'-nucleotidase (dAMP); damp nucleotidase
H2O + dUMP => Phosphate + Deoxyuridine
  2'-Deoxyuridine 5'-monophosphate phosphohydrolase, rxn01521; EC 3.1.3.5; dG'0 -3.1 +/- 0.3 kcal/mol (eQuilibrator); KEGG R02102; MetaCyc RXN-14143; BiGG NTD1, NTD1pp, U24; Rhea 29355, 29356, 29357, 29358; also called 5'-nucleotidase (dUMP); dump nucleotidase
H2O + Nicotinamide ribonucleotide <=> Phosphate + N-Ribosylnicotinamide
  Nicotinamide ribonucleotide phosphohydrolase, rxn01670; EC 3.1.3.5; KEGG R02323; MetaCyc RXN-5841; BiGG NIRP, NMNR; Rhea 30815, 30816, 30817, 30818; also called nmn hydrolysis
H2O + XMP <=> Phosphate + Xanthosine
  Xanthosine 5'-phosphate phosphohydrolase, rxn01961; EC 3.1.3.5; dG'0 -3.4 +/- 0.6 kcal/mol (eQuilibrator); KEGG R02719; MetaCyc XMPXAN-RXN; BiGG NTD10, NTD10pp, U33; Rhea 28530, 28531, 28532, 28533; also called 5'-nucleotidase (XMP); XMP-5'-nucleotidase; xmp nucleotidase
H2O + Nicotinate ribonucleotide => Phosphate + Nicotinate D-ribonucleoside
  Nicotinate D-ribonucleotide phosphohydrolase, rxn02400; EC 3.1.3.5; dG'0 -3.3 +/- 1.5 kcal/mol (dGPredictor); KEGG R03346; MetaCyc RXN-14227; Rhea 30935, 30936, 30937, 30938
H2O + dIMP => Phosphate + Deoxyinosine
  5'-nucleotidase (dIMP) (periplasm), rxn09010; EC 3.1.3.5; dG'0 -3.6 +/- 0.6 kcal/mol (eQuilibrator); BiGG NTD12, NTD12pp; Rhea 29383, 29384, 29385, 29386; also called 5'-nucleotidase (dIMP)
H2O + dAMP => Phosphate + Deoxyadenosine
  5'-nucleotidase, rxn13134; EC 3.1.3.5; dG'0 -3.3 +/- 1.5 kcal/mol (dGPredictor); KEGG R02088; MetaCyc RXN-14161; BiGG NTD6, NTD6pp, U26; Rhea 29371, 29372, 29373, 29374; also called 2'-Deoxyadenosine 5'-monophosphate phosphohydrolase; 5'-nucleotidase (dAMP); damp nucleotidase; obsolete duplicate of rxn01507, rxn29951, rxn33471, rxn33474
H2O + Ribonucleoside-Monophosphates <=> Phosphate + Ribonucleosides
  adenosine 5'-phosphatase, rxn18968; EC 3.1.3.5; MetaCyc 5-NUCLEOTID-RXN; also called 5'-AMP nucleotidase; 5'-AMPase; 5'-adenylic phosphatase; 5'-mononucleotidase
H2O + Ribonucleoside-Monophosphates <=> Phosphate + Ribonucleosides
  adenosine 5'-phosphatase, rxn18969; EC 3.1.3.5; MetaCyc 5-NUCLEOTID-RXN; also called 5'-AMP nucleotidase; 5'-AMPase; 5'-adenylic phosphatase; 5'-mononucleotidase; obsolete duplicate of rxn18968
H2O + AMP => Phosphate + Adenosine
  adenosine 5'-phosphatase, rxn18970; EC 3.1.3.5; dG'0 -3.2 +/- 0.1 kcal/mol (openTECR); KEGG R00183; MetaCyc 5-NUCLEOTID-RXN, AMP-DEPHOSPHORYLATION-RXN; BiGG NTD7, NTD7pp, U30; Rhea 29375, 29376, 29377, 29378; also called 5'-AMP nucleotidase; 5'-AMPase; 5'-adenylic phosphatase; 5'-mononucleotidase; obsolete duplicate of rxn00132, rxn30611, rxn31965, rxn31971, rxn31973
H2O + CMP => Phosphate + Cytidine
  adenosine 5'-phosphatase, rxn18972; EC 3.1.3.5, 3.1.3.91; dG'0 -4.2 +/- 0.7 kcal/mol (eQuilibrator); KEGG R00511; MetaCyc 5-NUCLEOTID-RXN, RXN-14026; BiGG NTD4, NTD4pp, U29; Rhea 29367, 29368, 29369, 29370; also called 5'-AMP nucleotidase; 5'-AMPase; 5'-adenylic phosphatase; 5'-mononucleotidase; obsolete duplicate of rxn00363, rxn32982
H2O + GMP <=> Phosphate + Guanosine
  adenosine 5'-phosphatase, rxn18973; EC 3.1.3.5; KEGG R01227; MetaCyc 5-NUCLEOTID-RXN, RXN-7609; BiGG NTD9, NTD9pp, U31; Rhea 27714, 27715, 27716, 27717; also called 5'-AMP nucleotidase; 5'-AMPase; 5'-adenylic phosphatase; 5'-mononucleotidase; obsolete duplicate of rxn00913, rxn30908
H2O + IMP <=> Phosphate + Inosine
  adenosine 5'-phosphatase, rxn18974; EC 3.1.3.5, 3.1.3.99; dG'0 -3.0 +/- 0.0 kcal/mol (openTECR); KEGG R01126; MetaCyc 5-NUCLEOTID-RXN, RXN-7607; BiGG NTD11, NTD11pp, U32; Rhea 27718, 27719, 27720, 27721; also called 5'-AMP nucleotidase; 5'-AMPase; 5'-adenylic phosphatase; 5'-mononucleotidase; obsolete duplicate of rxn00831, rxn30907
H2O + UMP => Phosphate + Uridine
  adenosine 5'-phosphatase, rxn18975; EC 3.1.3.5; KEGG R00963; MetaCyc 5-NUCLEOTID-RXN, RXN-14025; BiGG NTD2, NTD2pp, U34; Rhea 29359, 29360, 29361, 29362; also called 5'-AMP nucleotidase; 5'-AMPase; 5'-adenylic phosphatase; 5'-mononucleotidase; obsolete duplicate of rxn00708, rxn31059
H2O + Nicotinamide ribonucleotide <=> Phosphate + N-Ribosylnicotinamide
  RXN-5841.p, rxn24118; EC 3.1.3.5; KEGG R02323; MetaCyc RXN-5841; BiGG NIRP, NMNR; Rhea 30815, 30816, 30817, 30818; also called Nicotinamide ribonucleotide phosphohydrolase; nmn hydrolysis; obsolete duplicate of rxn01670, rxn30500, rxn30860
H2O + dAMP => Phosphate + Deoxyadenosine
  5'-nucleotidase (dAMP), rxn29951; EC 3.1.3.5; dG'0 -3.3 +/- 1.5 kcal/mol (dGPredictor); KEGG R02088; MetaCyc RXN-14161; BiGG NTD6, NTD6pp, U26; Rhea 29371, 29372, 29373, 29374; also called 2'-Deoxyadenosine 5'-monophosphate phosphohydrolase; 5'-nucleotidase; damp nucleotidase; obsolete duplicate of rxn01507, rxn13134, rxn33471, rxn33474
H2O + dGMP => Phosphate + Deoxyguanosine
  5'-nucleotidase (dGMP), rxn29953; EC 3.1.3.5; dG'0 -5.4 +/- 0.6 kcal/mol (eQuilibrator); KEGG R01968; MetaCyc RXN-14142; BiGG NTD8, NTD8pp, U27; Rhea 29379, 29380, 29381, 29382; also called 2'-Deoxyguanosine 5'-monophosphate phosphohydrolase; dgmp nucleotidase; obsolete duplicate of rxn01445, rxn32325, rxn32378
H2O + dUMP => Phosphate + Deoxyuridine
  5'-nucleotidase (dUMP), rxn29956; EC 3.1.3.5; dG'0 -3.1 +/- 0.3 kcal/mol (eQuilibrator); KEGG R02102; MetaCyc RXN-14143; BiGG NTD1, NTD1pp, U24; Rhea 29355, 29356, 29357, 29358; also called 2'-Deoxyuridine 5'-monophosphate phosphohydrolase; dump nucleotidase; obsolete duplicate of rxn01521
H2O + XMP <=> Phosphate + Xanthosine
  5'-nucleotidase (XMP), rxn29979; EC 3.1.3.5; dG'0 -3.4 +/- 0.6 kcal/mol (eQuilibrator); KEGG R02719; MetaCyc XMPXAN-RXN; BiGG NTD10, NTD10pp, U33; Rhea 28530, 28531, 28532, 28533; also called XMP-5'-nucleotidase; Xanthosine 5'-phosphate phosphohydrolase; xmp nucleotidase; obsolete duplicate of rxn01961, rxn31106, rxn33762
H2O + dIMP => Phosphate + Deoxyinosine
  5'-nucleotidase (dIMP), rxn30042; EC 3.1.3.5; dG'0 -3.6 +/- 0.6 kcal/mol (eQuilibrator); BiGG NTD12, NTD12pp; Rhea 29383, 29384, 29385, 29386; obsolete duplicate of rxn09010
H2O + Nicotinamide ribonucleotide <=> Phosphate + N-Ribosylnicotinamide
  nmn hydrolysis, rxn30500; EC 3.1.3.5; KEGG R02323; MetaCyc RXN-5841; BiGG NIRP, NMNR; Rhea 30815, 30816, 30817, 30818; also called Nicotinamide ribonucleotide phosphohydrolase; obsolete duplicate of rxn01670, rxn24118, rxn30860
H2O + AMP => Phosphate + Adenosine
  AMP-DEPHOSPHORYLATION-RXN, rxn30611; EC 3.1.3.5; dG'0 -3.2 +/- 0.1 kcal/mol (openTECR); KEGG R00183; MetaCyc 5-NUCLEOTID-RXN, AMP-DEPHOSPHORYLATION-RXN; BiGG NTD7, NTD7pp, U30; Rhea 29375, 29376, 29377, 29378; also called 5'-AMP nucleotidase; 5'-AMPase; 5'-adenylic phosphatase; 5'-mononucleotidase; obsolete duplicate of rxn00132, rxn18970, rxn31965, rxn31971, rxn31973
H2O + Nicotinamide ribonucleotide <=> Phosphate + N-Ribosylnicotinamide
  RXN-5841, rxn30860; EC 3.1.3.5; KEGG R02323; MetaCyc RXN-5841; BiGG NIRP, NMNR; Rhea 30815, 30816, 30817, 30818; also called Nicotinamide ribonucleotide phosphohydrolase; nmn hydrolysis; obsolete duplicate of rxn01670, rxn24118, rxn30500
H2O + IMP <=> Phosphate + Inosine
  RXN-7607, rxn30907; EC 3.1.3.5, 3.1.3.99; dG'0 -3.0 +/- 0.0 kcal/mol (openTECR); KEGG R01126; MetaCyc 5-NUCLEOTID-RXN, RXN-7607; BiGG NTD11, NTD11pp, U32; Rhea 27718, 27719, 27720, 27721; also called 5'-AMP nucleotidase; 5'-AMPase; 5'-adenylic phosphatase; 5'-mononucleotidase; obsolete duplicate of rxn00831, rxn18974
H2O + GMP <=> Phosphate + Guanosine
  RXN-7609, rxn30908; EC 3.1.3.5; KEGG R01227; MetaCyc 5-NUCLEOTID-RXN, RXN-7609; BiGG NTD9, NTD9pp, U31; Rhea 27714, 27715, 27716, 27717; also called 5'-AMP nucleotidase; 5'-AMPase; 5'-adenylic phosphatase; 5'-mononucleotidase; obsolete duplicate of rxn00913, rxn18973
H2O + UMP => Phosphate + Uridine
  RXNQT-4150, rxn31059; EC 3.1.3.5; KEGG R00963; MetaCyc 5-NUCLEOTID-RXN, RXN-14025; BiGG NTD2, NTD2pp, U34; Rhea 29359, 29360, 29361, 29362; also called 5'-AMP nucleotidase; 5'-AMPase; 5'-adenylic phosphatase; 5'-mononucleotidase; obsolete duplicate of rxn00708, rxn18975
H2O + XMP <=> Phosphate + Xanthosine
  XMPXAN-RXN, rxn31106; EC 3.1.3.5; dG'0 -3.4 +/- 0.6 kcal/mol (eQuilibrator); KEGG R02719; MetaCyc XMPXAN-RXN; BiGG NTD10, NTD10pp, U33; Rhea 28530, 28531, 28532, 28533; also called 5'-nucleotidase (XMP); XMP-5'-nucleotidase; Xanthosine 5'-phosphate phosphohydrolase; xmp nucleotidase; obsolete duplicate of rxn01961, rxn29979, rxn33762
H2O + AMP => Phosphate + Adenosine
  5'-nucleotidase, rxn31965; EC 3.1.3.5; dG'0 -3.2 +/- 0.1 kcal/mol (openTECR); KEGG R00183; MetaCyc 5-NUCLEOTID-RXN, AMP-DEPHOSPHORYLATION-RXN; BiGG NTD7, NTD7pp, U30; Rhea 29375, 29376, 29377, 29378; also called 5'-AMP nucleotidase; 5'-AMPase; 5'-adenylic phosphatase; 5'-mononucleotidase; obsolete duplicate of rxn00132, rxn18970, rxn30611, rxn31971, rxn31973
H2O + AMP => Phosphate + Adenosine
  5'-nucleotidase, rxn31971; EC 3.1.3.5; dG'0 -3.2 +/- 0.1 kcal/mol (openTECR); KEGG R00183; MetaCyc 5-NUCLEOTID-RXN, AMP-DEPHOSPHORYLATION-RXN; BiGG NTD7, NTD7pp, U30; Rhea 29375, 29376, 29377, 29378; also called 5'-AMP nucleotidase; 5'-AMPase; 5'-adenylic phosphatase; 5'-mononucleotidase; obsolete duplicate of rxn00132, rxn18970, rxn30611, rxn31965, rxn31973
H2O + AMP => Phosphate + Adenosine
  5'-nucleotidase, rxn31973; EC 3.1.3.5; dG'0 -3.2 +/- 0.1 kcal/mol (openTECR); KEGG R00183; MetaCyc 5-NUCLEOTID-RXN, AMP-DEPHOSPHORYLATION-RXN; BiGG NTD7, NTD7pp, U30; Rhea 29375, 29376, 29377, 29378; also called 5'-AMP nucleotidase; 5'-AMPase; 5'-adenylic phosphatase; 5'-mononucleotidase; obsolete duplicate of rxn00132, rxn18970, rxn30611, rxn31965, rxn31971
H2O + dGMP => Phosphate + Deoxyguanosine
  2'-Deoxyguanosine 5'-monophosphate phosphohydrolase, rxn32325; EC 3.1.3.5; dG'0 -5.4 +/- 0.6 kcal/mol (eQuilibrator); KEGG R01968; MetaCyc RXN-14142; BiGG NTD8, NTD8pp, U27; Rhea 29379, 29380, 29381, 29382; also called 5'-nucleotidase (dGMP); dgmp nucleotidase; obsolete duplicate of rxn01445, rxn29953, rxn32378
H2O + dGMP => Phosphate + Deoxyguanosine
  2'-Deoxyguanosine 5'-monophosphate phosphohydrolase, rxn32378; EC 3.1.3.5; dG'0 -5.4 +/- 0.6 kcal/mol (eQuilibrator); KEGG R01968; MetaCyc RXN-14142; BiGG NTD8, NTD8pp, U27; Rhea 29379, 29380, 29381, 29382; also called 5'-nucleotidase (dGMP); dgmp nucleotidase; obsolete duplicate of rxn01445, rxn29953, rxn32325
H2O + CMP => Phosphate + Cytidine
  Cytidine-5'-monophosphate phosphohydrolase, rxn32982; EC 3.1.3.5, 3.1.3.91; dG'0 -4.2 +/- 0.7 kcal/mol (eQuilibrator); KEGG R00511; MetaCyc 5-NUCLEOTID-RXN, RXN-14026; BiGG NTD4, NTD4pp, U29; Rhea 29367, 29368, 29369, 29370; also called 5'-AMP nucleotidase; 5'-AMPase; 5'-adenylic phosphatase; 5'-mononucleotidase; obsolete duplicate of rxn00363, rxn18972
H2O + dAMP => Phosphate + Deoxyadenosine
  2'-Deoxyadenosine 5'-monophosphate phosphohydrolase, rxn33471; EC 3.1.3.5; dG'0 -3.3 +/- 1.5 kcal/mol (dGPredictor); KEGG R02088; MetaCyc RXN-14161; BiGG NTD6, NTD6pp, U26; Rhea 29371, 29372, 29373, 29374; also called 5'-nucleotidase; 5'-nucleotidase (dAMP); damp nucleotidase; obsolete duplicate of rxn01507, rxn13134, rxn29951, rxn33474
H2O + dAMP => Phosphate + Deoxyadenosine
  2'-Deoxyadenosine 5'-monophosphate phosphohydrolase, rxn33474; EC 3.1.3.5; dG'0 -3.3 +/- 1.5 kcal/mol (dGPredictor); KEGG R02088; MetaCyc RXN-14161; BiGG NTD6, NTD6pp, U26; Rhea 29371, 29372, 29373, 29374; also called 5'-nucleotidase; 5'-nucleotidase (dAMP); damp nucleotidase; obsolete duplicate of rxn01507, rxn13134, rxn29951, rxn33471
H2O + XMP <=> Phosphate + Xanthosine
  Xanthosine 5'-phosphate phosphohydrolase, rxn33762; EC 3.1.3.5; dG'0 -3.4 +/- 0.6 kcal/mol (eQuilibrator); KEGG R02719; MetaCyc XMPXAN-RXN; BiGG NTD10, NTD10pp, U33; Rhea 28530, 28531, 28532, 28533; also called 5'-nucleotidase (XMP); XMP-5'-nucleotidase; xmp nucleotidase; obsolete duplicate of rxn01961, rxn29979, rxn31106
H2O + 3'-AMP <=> Phosphate + Adenosine
  adenosine 3'-phosphate phosphohydrolase, rxn01139; EC 3.1.3.6; dG'0 -6.7 +/- 2.1 kcal/mol (dGPredictor); KEGG R01562; MetaCyc RXN-14126; BiGG 3NTD7pp, 3NUCLE1; Rhea 27898, 27899, 27900, 27901; also called 3'-Adenosine monophosphate phosphohydrolase; 3'-nucleotidase (3'-AMP); 3'-nucleotidase (AMP)
H2O + 3'-UMP => Phosphate + Uridine
  Uridine 3'-monophosphate phosphohydrolase, rxn01367; EC 3.1.3.6; dG'0 -4.0 +/- 0.5 kcal/mol (eQuilibrator); KEGG R01877; MetaCyc RXN-14115; BiGG 3NTD2pp, 3NUCLE2; Rhea 27890, 27891, 27892, 27893; also called 3'-nucleotidase (3'-UMP); 3'-nucleotidase (UMP)
H2O + Gp <=> Phosphate + Guanosine
  Guanosine 3'-phosphate phosphohydrolase, rxn01549; EC 3.1.3.6; KEGG R02148; MetaCyc RXN-14124; BiGG 3NTD9pp, 3NUCLE4; Rhea 27862, 27863, 27864, 27865; also called 3'-nucleotidase (GMP); 3'-nucleotidase (guanosine 3'-phosphate)
H2O + 3'-CMP => Phosphate + Cytidine
  Cytidine 3'-phosphate phosphohydrolase, rxn01704; EC 3.1.3.6; dG'0 -4.9 +/- 0.7 kcal/mol (eQuilibrator); KEGG R02370; MetaCyc RXN-14090; BiGG 3NTD4pp, 3NUCLE3; Rhea 27894, 27895, 27896, 27897; also called 3'-nucleotidase (3'-cMP); 3'-nucleotidase (CMP)
H2O + 3-Prime-Ribonucleoside-Monophosphates <=> Phosphate + Ribonucleosides
  3'-phosphatase, rxn17761; EC 3.1.3.6; MetaCyc 3-NUCLEOTID-RXN; also called 3'-mononucleotidase; 3'-nucleotidase; 3'-ribonucleotidase; 3'-ribonucleotide phosphohydrolase
H2O + 3-Prime-Ribonucleoside-Monophosphates <=> Phosphate + Ribonucleosides
  3'-phosphatase, rxn17762; EC 3.1.3.6; MetaCyc 3-NUCLEOTID-RXN; also called 3'-mononucleotidase; 3'-nucleotidase; 3'-ribonucleotidase; 3'-ribonucleotide phosphohydrolase; obsolete duplicate of rxn17761
H2O + 3'-AMP <=> Phosphate + Adenosine
  3'-nucleotidase (AMP) (periplasm), rxn17763; EC 3.1.3.6; dG'0 -6.7 +/- 2.1 kcal/mol (dGPredictor); KEGG R01562; MetaCyc RXN-14126; BiGG 3NTD7pp, 3NUCLE1; Rhea 27898, 27899, 27900, 27901; also called 3'-Adenosine monophosphate phosphohydrolase; 3'-nucleotidase (3'-AMP); 3'-nucleotidase (AMP); adenosine 3'-phosphate phosphohydrolase; obsolete duplicate of rxn01139
H2O + Gp <=> Phosphate + Guanosine
  3'-nucleotidase (GMP) (periplasm), rxn17765; EC 3.1.3.6; KEGG R02148; MetaCyc RXN-14124; BiGG 3NTD9pp, 3NUCLE4; Rhea 27862, 27863, 27864, 27865; also called 3'-nucleotidase (GMP); 3'-nucleotidase (guanosine 3'-phosphate); Guanosine 3'-phosphate phosphohydrolase; obsolete duplicate of rxn01549
H2O + 3'-CMP => Phosphate + Cytidine
  3'-nucleotidase (CMP) (periplasm), rxn17766; EC 3.1.3.6; dG'0 -4.9 +/- 0.7 kcal/mol (eQuilibrator); KEGG R02370; MetaCyc RXN-14090; BiGG 3NTD4pp, 3NUCLE3; Rhea 27894, 27895, 27896, 27897; also called 3'-nucleotidase (3'-cMP); 3'-nucleotidase (CMP); Cytidine 3'-phosphate phosphohydrolase; obsolete duplicate of rxn01704
H2O + 3'-UMP => Phosphate + Uridine
  3'-nucleotidase (UMP) (periplasm), rxn17767; EC 3.1.3.6; dG'0 -4.0 +/- 0.5 kcal/mol (eQuilibrator); KEGG R01877; MetaCyc RXN-14115; BiGG 3NTD2pp, 3NUCLE2; Rhea 27890, 27891, 27892, 27893; also called 3'-nucleotidase (3'-UMP); 3'-nucleotidase (UMP); Uridine 3'-monophosphate phosphohydrolase; obsolete duplicate of rxn01367
H2O + Adenosine 3-5-bisphosphate <=> Phosphate + AMP
  Adenosine 3',5'-bisphosphate 3'-phosphohydrolase, rxn00137; EC 3.1.3.7; dG'0 -6.7 +/- 2.1 kcal/mol (dGPredictor); KEGG R00188; MetaCyc 325-BISPHOSPHATE-NUCLEOTIDASE-RXN; BiGG BPNT, MET22; Rhea 10040, 10041, 10042, 10043; also called 3'(2'),5'-BISPHOSPHATE-NUCLEOTIDASE-RXN; 3'(2'),5'-bisphosphate nucleotidase; 3'(2'),5'-bisphosphonucleoside 3'(2')-phosphohydrolase; 3',5'-bisphosphate nucleotidase
H2O + 3-phosphoadenylylsulfate => Phosphate + APS
  3'-Phospho-5'-adenylyl sulfate 3'-phosphohydrolase, rxn00360; EC 3.1.3.7; dG'0 -6.7 +/- 2.1 kcal/mol (dGPredictor); KEGG R00508; MetaCyc R163-RXN; also called 3'-Phospho-5'-adenylyl sulfate 3'(2')-phosphohydrolase; 3'-phosphoadenosine 5'-phosphosulfate 3'-phosphatase; PAPS 3'-phosphatase
H2O + Adenosine 3-5-bisphosphate <=> Phosphate + AMP
  3'(2'),5'-BISPHOSPHATE-NUCLEOTIDASE-RXN, rxn11357; EC 3.1.3.7; dG'0 -6.7 +/- 2.1 kcal/mol (dGPredictor); KEGG R00188; MetaCyc 325-BISPHOSPHATE-NUCLEOTIDASE-RXN; BiGG BPNT, MET22; Rhea 10040, 10041, 10042, 10043; also called 3'(2'),5'-bisphosphate nucleotidase; 3'(2'),5'-bisphosphonucleoside 3'(2')-phosphohydrolase; 3',5'-bisphosphate nucleotidase; 3',5'-bisphosphate nucleotidase (EC 3.1.3.7); obsolete duplicate of rxn00137, rxn32810
H2O + PAP <=> Phosphate + AMP + 4 H+
  DPNPase, rxn27537; EC 3.1.3.7; also called 3'(2'),5'-bisphosphate nucleotidase; 3'(2'),5'-bisphosphonucleoside 3'(2')-phosphohydrolase; 3'-phosphoadenylylsulfate 3'-phosphatase; Phosphoadenylate 3'-nucleotidase
H2O + Adenosine 3-5-bisphosphate <=> Phosphate + AMP
  3'(2'),5'-bisphosphate nucleotidase, rxn32810; EC 3.1.3.7; dG'0 -6.7 +/- 2.1 kcal/mol (dGPredictor); KEGG R00188; MetaCyc 325-BISPHOSPHATE-NUCLEOTIDASE-RXN; BiGG BPNT, MET22; Rhea 10040, 10041, 10042, 10043; also called 3'(2'),5'-BISPHOSPHATE-NUCLEOTIDASE-RXN; 3'(2'),5'-bisphosphonucleoside 3'(2')-phosphohydrolase; 3',5'-bisphosphate nucleotidase; 3',5'-bisphosphate nucleotidase (EC 3.1.3.7); obsolete duplicate of rxn00137, rxn11357
H2O + 3-phosphoadenylylsulfate => Phosphate + APS
  3'-Phospho-5'-adenylyl sulfate 3'-phosphohydrolase, rxn33222; EC 3.1.3.7; dG'0 -6.7 +/- 2.1 kcal/mol (dGPredictor); KEGG R00508; MetaCyc R163-RXN; also called 3'-Phospho-5'-adenylyl sulfate 3'(2')-phosphohydrolase; 3'-phosphoadenosine 5'-phosphosulfate 3'-phosphatase; PAPS 3'-phosphatase; obsolete duplicate of rxn00360
H2O + alpha-D-Glucose 6-phosphate => Phosphate + alpha-D-Glucose
  alpha-D-Glucose 6-phosphate phosphohydrolase, rxn15250; EC 3.1.3.9; dG'0 -2.7 +/- 0.3 kcal/mol (openTECR); KEGG R01788; MetaCyc RXN-15312; Rhea 44904, 44905, 44906, 44907
H2O + alpha-D-Glucose 6-phosphate => Phosphate + alpha-D-Glucose
  alpha-D-Glucose 6-phosphate phosphohydrolase, rxn31313; EC 3.1.3.9; dG'0 -2.7 +/- 0.3 kcal/mol (openTECR); KEGG R01788; MetaCyc RXN-15312; Rhea 44904, 44905, 44906, 44907; obsolete duplicate of rxn15250
H2O + Glucose-1-phosphate => Phosphate + D-Glucose
  D-Glucose-1-phosphate phosphohydrolase, rxn00221; EC 3.1.3.10; dG'0 -4.7 +/- 1.5 kcal/mol (dGPredictor); KEGG R00304; MetaCyc GLUCOSE-1-PHOSPHAT-RXN; BiGG G1PP, G1PPpp; Rhea 19933, 19934, 19935, 19936; also called Glucose-1-phosphatase
H2O + N-Acetyl-D-galactosamine 1-phosphate => Phosphate + N-Acetyl-D-chondrosamine
  N-acetyl-D-galactosamine 1-phosphatase (periplasm), rxn08035; EC 3.1.3.10; dG'0 -5.2 +/- 0.4 kcal/mol (eQuilibrator); BiGG ACGAL1PPpp; also called N-acetyl-D-galactosamine 1-phosphatase
H2O + N-Acetyl-D-glucosamine1-phosphate => Phosphate + N-Acetyl-D-glucosamine
  N-acetyl-D-glucosamine 1-phosphatase (periplasm), rxn08038; EC 3.1.3.10; dG'0 -5.5 +/- 0.7 kcal/mol (eQuilibrator); BiGG ACGAM1PPpp; also called N-acetyl-D-glucosamine 1-phosphatase
H2O + D-Galactose 1-phosphate <=> Phosphate + Galactose
  D-galactose 1-phosphatase, rxn08571; EC 3.1.3.10, 3.1.3.94; KEGG R10622; MetaCyc RXN-14938; BiGG GAL1PPpp; Rhea 29315, 29316, 29317, 29318; also called alpha-D-galactose-1-phosphate phosphohydrolase
H2O + Glucose-1-phosphate => Phosphate + beta-D-Glucose
  D-Glucose-1-phosphate phosphohydrolase, rxn15030; EC 3.1.3.10; dG'0 -3.8 +/- 0.4 kcal/mol (eQuilibrator); KEGG R00304; also called Glucose-1-phosphatase
H2O + Glucose-1-phosphate => Phosphate + alpha-D-Glucose
  alpha-D-glucose-1-phosphate phosphohydrolase, rxn15095; EC 3.1.3.10; dG'0 -3.8 +/- 0.4 kcal/mol (eQuilibrator); KEGG R00947; also called Glucose-1-phosphatase
H2O + Glucose-1-phosphate <=> Phosphate + D-Glucose
  alpha-D-glucose-1-phosphate phosphohydrolase, rxn19811; EC 3.1.3.10; dG'0 -1.7 +/- 0.4 kcal/mol (eQuilibrator); MetaCyc GLUCOSE-1-PHOSPHAT-RXN; also called glucose-1-phosphatase
H2O + Glucose-1-phosphate <=> Phosphate + D-Glucose
  alpha-D-glucose-1-phosphate phosphohydrolase, rxn19812; EC 3.1.3.10; dG'0 -1.7 +/- 0.4 kcal/mol (eQuilibrator); MetaCyc GLUCOSE-1-PHOSPHAT-RXN; also called glucose-1-phosphatase; obsolete duplicate of rxn19811
H2O + Glucose-1-phosphate => Phosphate + D-Glucose
  Glucose-1-phosphatase, rxn29957; EC 3.1.3.10; dG'0 -4.7 +/- 1.5 kcal/mol (dGPredictor); KEGG R00304; MetaCyc GLUCOSE-1-PHOSPHAT-RXN; BiGG G1PP, G1PPpp; Rhea 19933, 19934, 19935, 19936; also called D-Glucose-1-phosphate phosphohydrolase; obsolete duplicate of rxn00221
H2O + D-fructose-1,6-bisphosphate => Phosphate + D-fructose-6-phosphate
  D-Fructose-1,6-bisphosphate 1-phosphohydrolase, rxn00549; EC 3.1.3.11; dG'0 -2.7 +/- 1.1 kcal/mol (openTECR); KEGG R00762; BiGG FBP, FBP1; also called fructose-1,6-bisphosphatase; fructose-1,6-bisphosphatase, putative / D-fructose-1,6-bisphosphate 1-phosphohydrolase, putative / FBPase, putative; fructose-bisphosphatase
H2O + Sedoheptulose 1,7-bisphosphate => Phosphate + Sedoheptulose7-phosphate
  Sedoheptulose 1,7-bisphosphate 1-phosphohydrolase, rxn01345; EC 3.1.3.11, 3.1.3.37; dG'0 -4.2 +/- 0.8 kcal/mol (eQuilibrator); KEGG R01845; MetaCyc SEDOHEPTULOSE-BISPHOSPHATASE-RXN; Rhea 17461, 17462, 17463, 17464; also called SBPase; Sedoheptulose-1,7-bisphosphatase; Sedoheptulose-bisphosphatase; sedoheptulose 1,7-bisphosphatase
H2O + beta-D-Fructose 1,6-bisphosphate <=> Phosphate + beta-D-Fructose 6-phosphate
  beta-D-Fructose 1,6-bisphosphate 1-phosphohydrolase, rxn15494; EC 3.1.3.11; dG'0 -2.7 +/- 1.1 kcal/mol (openTECR); KEGG R04780; MetaCyc F16BDEPHOS-RXN; Rhea 11064, 11065, 11066, 11067; also called D-fructose 1,6-diphosphatase; D-fructose-1,6-bisphosphate 1-phosphohydrolase; D-fructose-1,6-bisphosphate phosphatase; FBPase
H2O + beta-D-Fructose 1,6-bisphosphate <=> Phosphate + beta-D-Fructose 6-phosphate
  hexose diphosphatase, rxn19684; EC 3.1.3.11; dG'0 -2.7 +/- 1.1 kcal/mol (openTECR); KEGG R04780; MetaCyc F16BDEPHOS-RXN; Rhea 11064, 11065, 11066, 11067; also called D-fructose 1,6-diphosphatase; D-fructose-1,6-bisphosphate 1-phosphohydrolase; D-fructose-1,6-bisphosphate phosphatase; FBPase; obsolete duplicate of rxn15494, rxn19685, rxn30665
H2O + beta-D-Fructose 1,6-bisphosphate <=> Phosphate + beta-D-Fructose 6-phosphate
  hexose diphosphatase, rxn19685; EC 3.1.3.11; dG'0 -2.7 +/- 1.1 kcal/mol (openTECR); KEGG R04780; MetaCyc F16BDEPHOS-RXN; Rhea 11064, 11065, 11066, 11067; also called D-fructose 1,6-diphosphatase; D-fructose-1,6-bisphosphate 1-phosphohydrolase; D-fructose-1,6-bisphosphate phosphatase; FBPase; obsolete duplicate of rxn15494, rxn19684, rxn30665
H2O + Sedoheptulose 1,7-bisphosphate => Phosphate + Sedoheptulose7-phosphate
  Sedoheptulose-bisphosphatase, rxn28982; EC 3.1.3.11, 3.1.3.37; dG'0 -4.2 +/- 0.8 kcal/mol (eQuilibrator); KEGG R01845; MetaCyc SEDOHEPTULOSE-BISPHOSPHATASE-RXN; Rhea 17461, 17462, 17463, 17464; also called SBPase; Sedoheptulose 1,7-bisphosphate 1-phosphohydrolase; Sedoheptulose-1,7-bisphosphatase; sedoheptulose 1,7-bisphosphatase; obsolete duplicate of rxn01345, rxn31076, rxn33873
H2O + beta-D-Fructose 1,6-bisphosphate <=> Phosphate + beta-D-Fructose 6-phosphate
  F16BDEPHOS-RXN, rxn30665; EC 3.1.3.11; dG'0 -2.7 +/- 1.1 kcal/mol (openTECR); KEGG R04780; MetaCyc F16BDEPHOS-RXN; Rhea 11064, 11065, 11066, 11067; also called D-fructose 1,6-diphosphatase; D-fructose-1,6-bisphosphate 1-phosphohydrolase; D-fructose-1,6-bisphosphate phosphatase; FBPase; obsolete duplicate of rxn15494, rxn19684, rxn19685
H2O + Sedoheptulose 1,7-bisphosphate => Phosphate + Sedoheptulose7-phosphate
  SEDOHEPTULOSE-BISPHOSPHATASE-RXN, rxn31076; EC 3.1.3.11, 3.1.3.37; dG'0 -4.2 +/- 0.8 kcal/mol (eQuilibrator); KEGG R01845; MetaCyc SEDOHEPTULOSE-BISPHOSPHATASE-RXN; Rhea 17461, 17462, 17463, 17464; also called SBPase; Sedoheptulose 1,7-bisphosphate 1-phosphohydrolase; Sedoheptulose-1,7-bisphosphatase; Sedoheptulose-bisphosphatase; obsolete duplicate of rxn01345, rxn28982, rxn33873
H2O + D-fructose-1,6-bisphosphate => Phosphate + D-fructose-6-phosphate
  fructose-1,6-bisphosphatase, putative / D-fructose-1,6-bisphosphate 1-phosphohydrolase, putative / FBPase, putative, rxn31218; EC 3.1.3.11; dG'0 -2.7 +/- 1.1 kcal/mol (openTECR); KEGG R00762; BiGG FBP, FBP1; also called D-Fructose-1,6-bisphosphate 1-phosphohydrolase; fructose-1,6-bisphosphatase; fructose-bisphosphatase; obsolete duplicate of rxn00549
H2O + Sedoheptulose 1,7-bisphosphate <=> Phosphate + C00281
  Fructose-1,6-bisphosphatase, cytosolic, rxn31659; EC 3.1.3.11; also called Fructose-1,6-bisphosphatase; not balanced as written (CPDFORMERROR)
H2O + Sedoheptulose 1,7-bisphosphate <=> Phosphate + C00281
  Fructose-1,6-bisphosphatase, chloroplastic, rxn31660; EC 3.1.3.11; also called Fructose-1,6-bisphosphatase; not balanced as written (CPDFORMERROR); obsolete duplicate of rxn31659
H2O + beta-D-Fructose 1,6-bisphosphate => Phosphate + D-fructose-6-phosphate
  Fructose-bisphosphatase, rxn33589; EC 3.1.3.11; dG'0 -2.7 +/- 1.1 kcal/mol (openTECR)
H2O + beta-D-Fructose 1,6-bisphosphate => Phosphate + D-fructose-6-phosphate
  Fructose-bisphosphatase, rxn33591; EC 3.1.3.11; dG'0 -2.7 +/- 1.1 kcal/mol (openTECR); obsolete duplicate of rxn33589
H2O + Fructose-1,6-Phosphate <=> Phosphate + beta-D-Fructose 6-phosphate
  Fructose-1,6-Phosphatase, rxn33840; EC 3.1.3.11; not balanced as written (CPDFORMERROR)
H2O + Sedoheptulose 1,7-bisphosphate => Phosphate + Sedoheptulose7-phosphate
  Sedoheptulose-bisphosphatase, rxn33873; EC 3.1.3.11, 3.1.3.37; dG'0 -4.2 +/- 0.8 kcal/mol (eQuilibrator); KEGG R01845; MetaCyc SEDOHEPTULOSE-BISPHOSPHATASE-RXN; Rhea 17461, 17462, 17463, 17464; also called SBPase; Sedoheptulose 1,7-bisphosphate 1-phosphohydrolase; Sedoheptulose-1,7-bisphosphatase; sedoheptulose 1,7-bisphosphatase; obsolete duplicate of rxn01345, rxn28982, rxn31076